Ptk2b (protein tyrosine kinase 2 beta)
Rattus norvegicus, PhosphoSitePlus kinase-substrate dataset

Notation: residue and position, then seven residues on each side, with modifiable residues in lower case

Substrates (5):
- Ptk2b (protein tyrosine kinase 2 beta): Y402 CSIESDIyAEIPDET (in vitro)
- Gja1 (gap junction protein, alpha 1): Y313 sEQNWANysAEQNRM in Connexin43 (in vivo and in vitro); Y265 kDCGsPkyAyFNGCS (in vivo and in vitro); Y267 CGsPkyAyFNGCSSP (in vitro); Y247 VKGRsDPyHATTGPL (in vivo and in vitro)
- Src (SRC proto-oncogene, non-receptor tyrosine kinase): Y419 RLIEDNEyTARQGAk in PK_Tyr_Ser-Thr (in vivo)
- Pxn (paxillin): Y31 FLSEEPPySYPTGNH (in vivo); Y118 AGEEEHVySFPNKQK in Paxillin (in vivo)
- Jak2 (Janus kinase 2): Y1008 LPQDKEyyKVKEPGE in PK_Tyr_Ser-Thr (in vivo); Y1007 VLPQDKEyyKVKEPG in PK_Tyr_Ser-Thr (in vivo)
